Organism: Cutibacterium acnes (strain DSM 16379 / KPA171202) (Propionibacterium acnes)

Member: 2-succinyl-5-enolpyruvyl-6-hydroxy-3-cyclohexene-1-carboxylate synthase, gene menD (PPA0903), UniProt Q6A9B0, EC 2.2.1.9
  isochorismate + 2-oxoglutarate + H(+) = 5-enolpyruvoyl-6-hydroxy-2-succinyl-cyclohex-3-ene-1-carboxylate + CO2 [RHEA:25593]
  Cofactors: Mg(2+), Mn(2+), thiamine diphosphate
  Function: Catalyzes the thiamine diphosphate-dependent decarboxylation of 2-oxoglutarate and the subsequent addition of the resulting succinic semialdehyde-thiamine pyrophosphate anion to isochorismate to yield 2-succinyl-5-enolpyruvyl-6-hydroxy-3-cyclohexene-1-carboxylate (SEPHCHC).
  Evidence for the pathway: by sequence model

Pathway: menaquinone biosynthesis (quinol/quinone metabolism) in Cutibacterium acnes (strain DSM 16379 / KPA171202) (Propionibacterium acnes).
